# Cnbp (cellular nucleic acid binding protein)

Organism: Mus musculus
Source: PhosphoSitePlus regulatory sites

Modified sites with a known effect (2):
- T173 phosphorylation: GHLARECtIEATA__ | domain zf-CCHC | function: molecular association, regulation; protein stabilization; intracellular localization | process: cell growth, induced; transcription, induced; translation, induced | protein binding: SUFU (induced) | other binding: DNA (induced) | note: regulates Type I IFN promoter activity; translation of ornithine decarboxylase (ODC) | PMID 26460945; 34168080
- T177 phosphorylation: RECTIEAtA______ | function: molecular association, regulation; intracellular localization | process: transcription, induced | other binding: DNA (induced) | note: regulates Type I IFN promoter activity | PMID 34168080

Protein type: DNA-binding; RNA-binding; Transcription factor
UniProt: P53996
